Ras-like protein family member 10A
KEGG ortholog K07850
Symbol: RASL10A, RRP22

Functional classification
- KEGG Orthology (KO) > Brite Hierarchies > Protein families: signaling and cellular processes > GTP-binding proteins
- GTP-binding proteins > Small (monomeric) G-proteins > Ras Family > Others

Genes in model organisms
- Homo sapiens (human): RASL10A
- Mus musculus (house mouse): Rasl10a
- Rattus norvegicus (rat): Rasl10a

References
- Zucman-Rossi J et al. Identification of new members of the Gas2 and Ras families in the 22q12 chromosome region. Genomics 38:247-54 (1996) PMID:8975699
